Meesmann corneal dystrophy
KEGG disease H00726
Category: Nervous system disease

Meesmann corneal dystrophy is an early-onset disorder of the corneal epithelium caused by heterozygous mutations in KRT3 or KRT12 gene. It presents as ocular irritation but some patients may remain asymptomatic for many years. Characteristic intraepithelial cysts on the anterior cornea are observed. Most cases are inherited as autosomal dominant traits.

Genes
  (MECD1) KRT12 (keratin 12)
  (MECD2) KRT3 (keratin 3)

Pathways
  Estrogen signaling pathway (hsa04915)

Classification
  Human diseases in ICD-11 classification > 09 Diseases of the visual system > Disorders of the eyeball anterior segment > Disorders of the cornea > 9A70  Hereditary corneal dystrophies

Cross-references
  ICD-11: 9A70.Y
  MeSH: D053559
  OMIM: 122100 618767

References
  Smith F. The molecular genetics of keratin disorders. Am J Clin Dermatol 4:347-64 (2003) doi:10.2165/00128071-200304050-00005
  Ehlers N et al. Phenotypic variability in Meesmann's dystrophy: clinical review of the literature and presentation of a family genetically identical to the original family. Acta Ophthalmol 86:40-4 (2008) doi:10.1111/j.1600-0420.2007.00931.x
  Irvine AD et al. Mutations in cornea-specific keratin K3 or K12 genes cause Meesmann's corneal dystrophy. Nat Genet 16:184-7 (1997) PMID:9171831 [MECD1 MECD2]
